Glutathione: gamma-glutamyl cycle (SEED subsystem)

Functional roles, each with the reactions it catalyses.

Gamma-glutamyltranspeptidase (EC 2.3.2.2)
  H2O + GSH <=> L-Glutamate + Cys-Gly (rxn00350)
  L-Glutamate + L-3-Cyanoalanine <=> H2O + gamma-Glutamyl-beta-cyanoalanine (rxn02791)
  L-Glutamate + H+ + L-3-Cyanoalanine <=> H2O + CO2 + gamma-Glutamyl-3-aminopropiononitrile (rxn02792)
Glutamate--cysteine ligase (EC 6.3.2.2)
  ATP + L-Glutamate + L-Cysteine => ADP + Phosphate + H+ + gamma-Glutamylcysteine (rxn00646)
Glutathione biosynthesis bifunctional protein gshF (EC 6.3.2.2)(EC 6.3.2.3)
  ATP + Glycine + gamma-Glutamylcysteine => ADP + Phosphate + GSH + H+ (rxn00351)
  ATP + L-Glutamate + L-Cysteine => ADP + Phosphate + H+ + gamma-Glutamylcysteine (rxn00646)
Glutathione synthetase (EC 6.3.2.3)
  ATP + Glycine + gamma-Glutamylcysteine => ADP + Phosphate + GSH + H+ (rxn00351)
Predicted alternative glutathione synthetase (EC 6.3.2.3)
  ATP + Glycine + gamma-Glutamylcysteine => ADP + Phosphate + GSH + H+ (rxn00351)
Membrane alanine aminopeptidase N (EC 3.4.11.2)
  H2O + Cys-Gly <=> Glycine + L-Cysteine (rxn00650)
  H2O + ala-L-asp-L <=> L-Alanine + L-Aspartate (rxn12633)
  H2O + gly-glu-L <=> L-Glutamate + Glycine (rxn12634)
  H2O + Gly-Met <=> Glycine + L-Methionine (rxn12635)
  H2O + H+ + met-L-ala-L <=> L-Alanine + L-Methionine (rxn12636)
  H2O + gly-asp-L <=> Glycine + L-Aspartate (rxn12637)
  H2O + gly-pro-L <=> Glycine + L-Proline (rxn12638)
  H2O + Ala-Gln <=> L-Alanine + L-Glutamine (rxn12639)
  H2O + ala-L-glu-L <=> L-Glutamate + L-Alanine (rxn12640)
  H2O + L-alanylglycine <=> Glycine + L-Alanine (rxn12641)
  H2O + Ala-His <=> L-Alanine + H+ + L-Histidine (rxn12642)
  H2O + Ala-Leu <=> L-Alanine + L-Leucine (rxn12643)
  H2O + ala-L-Thr-L <=> L-Alanine + L-Threonine (rxn12644)
  H2O + gly-asn-L <=> Glycine + L-Asparagine (rxn12645)
  H2O + Gly-Gln <=> Glycine + L-Glutamine (rxn12646)
  H2O + Gly-Cys <=> Glycine + L-Cysteine (rxn12844)
  H2O + Gly-Leu <=> Glycine + L-Leucine (rxn12845)
  H2O + Gly-Phe <=> Glycine + L-Phenylalanine (rxn12846)
  H2O + Gly-Tyr <=> Glycine + L-Tyrosine (rxn12847)
5-oxoprolinase (EC 3.5.2.9)
  2 H2O + ATP + 5-Oxoproline <=> ADP + Phosphate + L-Glutamate + H+ (rxn00186)
Gamma-glutamyl cyclotransferase (EC 2.3.2.4)
  gamma-Glutamylcysteine <=> L-Cysteine + 5-Oxoproline (rxn01981)

Class: Stress Response > Oxidative stress